Protoheme biosynthesis in Mus musculus (Mouse)

Class: Porphyrin-containing compound metabolism

Sub-pathway: protoheme from protoporphyrin-IX
Step 1 of 1: Ferrochelatase, mitochondrial, gene Fech, UniProt P22315, EC 4.98.1.1
  protoporphyrin IX + Fe(2+) => heme b + 2 H(+) [RHEA:22584] PMID:27599036
  Cofactors: [2Fe-2S] cluster
  Location: Mitochondrion inner membrane; Peripheral membrane protein; Matrix side
  Evidence for the pathway: by similarity
